Pathway figure: Summary of the mechanistic pathway by which carvedilol affects melanogenesis
Paper: Carvedilol, an Adrenergic Blocker, Suppresses Melanin Synthesis by Inhibiting the cAMP/CREB Signaling Pathway in Human Melanocytes and Ex Vivo Human Skin Culture. Myoung Eun Choi, et al. Int J Mol Sci. 2020 Nov;21(22):8796. PMC7699935, F4

Caption: Summary of the mechanistic pathway by which carvedilol affects melanogenesis. (A) Summary of the mechanistic pathway underlying the effect of carvedilol on melanogenesis. (B) Chemical structure of carvedilol (1-(9H-carbazol-4-yloxy)-3-[2-(2-methoxyphenoxy) ethylamino] propan-2-ol). (: inhibition, : decrease).
